apo-[aequorin]--coelenterazine + O2 = [aequorin]
Rhea reaction RHEA:55880

Left side:
- apo-[aequorin]--coelenterazine: GENERIC:14803; reactive part coelenterazine (CHEBI:2311); reactive part an L-alpha amino acid residue (CHEBI:83228)
- O2 [dioxygen]: CHEBI:15379; formula O2, charge 0; SMILES O=O
Right side:
- [aequorin]: GENERIC:14804; reactive part an L-alpha amino acid residue (CHEBI:83228); reactive part coelenterazine-2-hydroperoxide (CHEBI:139323)
Reaction SMILES (left to right): O=C1C(CC2=CC=C(O)C=C2)=N/C2=C(\CC3=CC=CC=C3)N/C(C3=CC=C(O)C=C3)=C\N12.*N[C@@H](*)C(*)=O.O=O>>*N[C@@H](*)C(*)=O.O=C1N2/C=C(C3=CC=C(O)C=C3)\N=C(\CC3=CC=CC=C3)C2=NC1(CC1=CC=C(O)C=C1)OO
Status: approved, chemically balanced.
Cross-references: MetaCyc RXN-18860

Literature: PMID:3858813, PMID:4151620, PMID:10830969, PMID:15689515
